Reaction: H(+) + quinine + O2 + NADPH = NADP(+) + 3-hydroxyquinine + H2O
Mass and charge balanced.
Compounds:
- H(+) (MNXM1; mnx:PROTON), H, charge 1, SMILES [H+]
- quinine (MNXM2862; chebi:137041), C20H25N2O2, charge 1, SMILES C=C[C@H]1C[N@@H+]2CC[C@H]1C[C@H]2[C@H](O)C1=CC=NC2=C1C=C(OC)C=C2
- O2 (MNXM735438; chebi:15379), O2, charge 0, SMILES O=O
- NADPH (MNXM738702; chebi:57783), C21H26N7O17P3, charge -4, SMILES NC(=O)C1=CN([C@@H]2O[C@H](COP(=O)([O-])OP(=O)([O-])OC[C@H]3O[C@@H](N4C=NC5=C4N=CN=C5N)[C@H](OP(=O)([O-])[O-])[C@@H]3O)[C@@H](O)[C@H]2O)C=CC1
- NADP(+) (MNXM5; chebi:58349), C21H25N7O17P3, charge -3, SMILES NC(=O)C1=CC=C[N+]([C@@H]2O[C@H](COP(=O)([O-])OP(=O)([O-])OC[C@H]3O[C@@H](N4C=NC5=C4N=CN=C5N)[C@H](OP(=O)([O-])[O-])[C@@H]3O)[C@@H](O)[C@H]2O)=C1
- 3-hydroxyquinine (MNXM735184; chebi:58234), C20H25N2O3, charge 1, SMILES C=C[C@@]1(O)C[N@@H+]2CC[C@H]1C[C@H]2[C@H](O)C1=CC=NC2=C1C=C(OC)C=C2
- H2O (WATER; mnx:WATER), H2O, charge 0, SMILES [H]O[H]

The same reaction in each source database:
- SABIO-RK: H+ + NADPH + O2 + Quinine = H2O + NADP+ + 3-Hydroxyquinine
- ModelSEED: NADPH + O2 + H+ + Quinine = H2O + NADP + 3-Hydroxyquinine

Names: quinine, NADPH2:oxygen oxidoreductase; R05727; quinine 3-hydroxylase; quinine 3-monooxygenase; quinine,NADPH:oxygen oxidoreductase
EC numbers: 1.14.13.67 (Transferred entry: 1.14.14.55); 1.14.14.55 (quinine 3-monooxygenase)
Source identifiers: SABIO-RK 5320, ModelSEED rxn03992
MetaNetX MNXR149293
